Organisms with evidence: not recorded in this copy
Source: MetaCyc

Steps:
1. reaction without a stored equation
2. reaction without a stored equation
3. reaction without a stored equation
4. reaction without a stored equation
5. reaction without a stored equation
6. reaction without a stored equation
7. reaction without a stored equation
8. reaction without a stored equation
9. reaction without a stored equation
10. reaction without a stored equation
11. reaction without a stored equation
12. reaction without a stored equation
13. reaction without a stored equation

The pathway described above is: erinacine biosynthesis

Identifier: PWY-8408
Pathway class: Toxin Biosynthesis
Expected taxonomic range: Fungi
